Pathway: farnesyl diphosphate biosynthesis
Organism: Catharanthus roseus (Madagascar periwinkle) (Vinca rosea)

Class: Isoprenoid biosynthesis

Sub-pathway: farnesyl diphosphate from geranyl diphosphate and isopentenyl diphosphate
Step 1 of 1: Geranylgeranyl pyrophosphate synthase, chloroplastic, gene GGPS1, UniProt Q42698, EC 2.5.1.-, 2.5.1.1, 2.5.1.29, 2.5.1.10
  isopentenyl diphosphate + dimethylallyl diphosphate = (2E)-geranyl diphosphate + diphosphate [RHEA:22408]
  isopentenyl diphosphate + (2E)-geranyl diphosphate = (2E,6E)-farnesyl diphosphate + diphosphate [RHEA:19361]
  isopentenyl diphosphate + (2E,6E)-farnesyl diphosphate = (2E,6E,10E)-geranylgeranyl diphosphate + diphosphate [RHEA:17653]
  Cofactors: Mg(2+)
  Location: Plastid, chloroplast
